MNXR196130: 5'-deoxy-5-fluorouridine:phosphate deoxy-alpha-D-ribosyltransferase

Reaction: 5-FU (MNXM1368742) + 5-deoxy-alpha-D-ribose 1-phosphate (MNXM5554) = doxifluridine (MNXM6908) + phosphate (MNXM9)
Mass and charge balanced.
EC numbers: 2.4.2.4 (thymidine phosphorylase)

The same reaction in each source database:
- ModelSEED rxn11750 (5'-deoxy-5-fluorouridine:phosphate deoxy-alpha-D-ribosyltransferase; R08222): Phosphate + Doxifluridine = 5-FU + 5-Deoxyribose-1-phosphate
